Atp4b (MGI:MGI:88114)
GO-CAM causal activity model. Organism: Mus musculus.

Annotated activities:
- Atp4b has P-type potassium:proton transporter activity [sequence orthology: PMID 7762614]
- Atp4b acts causally upstream of or within regulation of proton transport [sequence orthology: PMID 7762614]
- Atp4b acts causally upstream of or within pH reduction [sequence orthology: PMID 7762614]
- Atp4b acts causally upstream of or within glycoprotein biosynthetic process [sequence orthology: PMID 7762614]
Other statements:
- Atp4b (located in endoplasmic reticulum) [sequence orthology: PMID 7762614]
- Atp4b (located in plasma membrane) [sequence orthology: PMID 7762614]